MNXR131459: reaction in the MetaNetX namespace

Reaction: S-adenosyl-L-homocysteine + H(+) + veratrole = (S)-S-adenosyl-L-methionine + guaiacol
Mass and charge balanced.
Compounds:
- S-adenosyl-L-homocysteine (MNXM1102167; chebi:57856), C14H20N6O5S, charge 0, SMILES NC1=NC=NC2=C1N=CN2[C@@H]1O[C@H](CSCC[C@H]([NH3+])C(=O)[O-])[C@@H](O)[C@H]1O
- H(+) (MNXM1; mnx:PROTON), H, charge 1, SMILES [H+]
- veratrole (MNXM88792; chebi:59114), C8H10O2, charge 0, SMILES COC1=CC=CC=C1OC
- (S)-S-adenosyl-L-methionine (MNXM1363766; chebi:142094), C15H23N6O5S, charge 1, SMILES C[S@@+](CC[C@H]([NH3+])C(=O)[O-])C[C@H]1O[C@@H](N2C=NC3=C2N=CN=C3N)[C@H](O)[C@@H]1O
- guaiacol (MNXM731226; chebi:28591), C7H8O2, charge 0, SMILES COC1=CC=CC=C1O
EC numbers: 2.1.1

The same reaction in each source database:
- SABIO-RK 12711: S-Adenosyl-L-methionine + Guaiacol = S-Adenosyl-L-homocysteine + Veratrole
